Disease: Nonketotic hyperglycinemia
KEGG disease H00191
Also called: Glycine encephalopathy (GCE)
Category: Inherited metabolic disorder

Nonketotic hyperglycinemia is an inborn error of glycine metabolism caused by a deficiency of the glycine cleavage system, which is composed of four proteins in the mitochondria and results in severe neurologic dysfunctions.

## Genes
(GCE1) GLDC (glycine decarboxylase)
(GCE2) AMT (aminomethyltransferase)

## Pathways
Glycine, serine and threonine metabolism (hsa00260)

## Networks
Glycine, serine and arginine metabolism (nt06033)

## Classification
Human diseases in ICD-11 classification > 05 Endocrine, nutritional or metabolic diseases > Metabolic disorders > Inborn errors of metabolism > 5C50  Inborn errors of amino acid or other organic acid metabolism
Pathway-based classification of diseases > Amino acid metabolism > nt06033  Glycine, serine and arginine metabolism

## Cross-references
ICD-11: 5C50.70
OMIM: 605899 620398

## References
Applegarth DA and Toone JR. Nonketotic hyperglycinemia (glycine encephalopathy): laboratory diagnosis. Mol Genet Metab 74:139-46 (2001) doi:10.1006/mgme.2001.3224
Boneh A et al. A single nucleotide substitution that abolishes the initiator methionine codon of the GLDC gene is prevalent among patients with glycine encephalopathy in Jerusalem. J Hum Genet 50:230-4 (2005) doi:10.1007/s10038-005-0243-y
Toone JR et al. Biochemical and molecular investigations of patients with nonketotic hyperglycinemia. Mol Genet Metab 70:116-21 (2000) PMID:10873393 [GCE1]
Nanao K et al. Identification of the mutations in the T-protein gene causing typical and atypical nonketotic hyperglycinemia. Hum Genet 93:655-8 (1994) PMID:8005589 [GCE2]
